lime-piper betel quid
Homo sapiens, Comparative Toxicogenomics Database, MeSH C495400

Lime-piper betel quid results in increased methylation of promoter:
- MGMT (PMID 25520135)
